A lipid-related gene of Macaca mulatta (LIPID MAPS Proteome Database).

EC Number: 3.1.4.11
Catalytic Activity: 1-phosphatidyl-1D-myo-inositol 4,5- bisphosphate + H(2)O = 1D-myo-inositol 1,4,5-trisphosphate + diacylglycerol.
Similarity: Contains 1 C2 domain.
Similarity: Contains 1 PH domain.
Similarity: Contains 1 PI-PLC X-box domain.
Similarity: Contains 1 PI-PLC Y-box domain.
Similarity: Contains 3 EF-hand domains.
Similarity: Contains C2 domain.
Similarity: Contains Cdomain.
Similarity: Contains PH domain.
Similarity: Contains PI-PLC X-box domain.
Similarity: Contains PI-PLC Y-box domain.
KEGG pathways: Calcium signaling pathway; Inositol phosphate metabolism; Inositol phosphate metabolism, PI=> PIP2 => Ins(1,4,5)P3 => Ins(1,3,4,5)P4; Metabolic pathways; Phosphatidylinositol signaling system; Thyroid hormone signaling pathway
GO function: calcium ion binding (IEA); phosphatidylinositol phospholipase C activity (IEA); signal transducer activity (IEA)
GO process: acrosome reaction (IEA); intracellular signal transduction (IEA); lipid catabolic process (IEA); phosphatidylinositol metabolic process (IEA)
GO component: intracellular (IEA)
Domains: 1-phosphatidylinositol 4,5-bisphosphate phosphodiesterase delta-4; C2 domain; EF-Hand 1, calcium-binding site; EF-hand domain; EF-hand domain pair; PLC-like phosphodiesterase, TIM beta/alpha-barrel domain; Phosphoinositide phospholipase C family; Phospholipase C, phosphatidylinositol-specific , X domain; Phospholipase C, phosphatidylinositol-specific, Y domain; Phospholipase C, phosphoinositol-specific, EF-hand-like; Pleckstrin homology domain; Pleckstrin homology-like domain

Name of this entry: PLCD4, phospholipase C, delta 4 (Macaca mulatta).